One subsystem of iAM_Pf480, a genome-scale metabolic model of Plasmodium falciparum 3D7: 1 reaction and 1 gene.
The model file names no subsystems; reactions are grouped by the subsystem or pathway that their identifiers have in BiGG, VMH, KEGG or MetaCyc, so a group may be only a fragment of its pathway.

1. Pyruvate kinase, chloroplast, EC 2.7.1.40
   ADP + H+ + Phosphoenolpyruvate => ATP + Pyruvate  (chloroplast)
   Genes: PyKII

Subsystem: Glycolysis/Gluconeogenesis/Entner-Doudoroff pathway